Got2
Organism: Mus musculus
Protein name: Aspartate aminotransferase, mitochondrial

Ligands in cell-cell communication lists:
- Vitamin D3: listed by MEBOCOST; metabolite transporter